Organism: Escherichia coli O6:K15:H31 (strain 536 / UPEC)

Sub-pathway: glycine from L-threonine
Step 1 of 2: L-threonine 3-dehydrogenase, gene tdh (ECP_3717), UniProt Q0TBJ0, EC 1.1.1.103
  L-threonine + NAD(+) = (2S)-2-amino-3-oxobutanoate + NADH + H(+) [RHEA:13161]
  Cofactors: Zn(2+)
  Location: Cytoplasm
  Evidence for the pathway: by sequence model

Pathway: L-threonine degradation via oxydo-reductase pathway (amino-acid degradation) in Escherichia coli O6:K15:H31 (strain 536 / UPEC).
